# ygcNOP

Organism: Escherichia coli K-12 MG1655
Source: RegulonDB 14.5
Location: 2892657-2894771, forward strand
Promoter sequences: the transcription start is the capital letter

Genes in order:
1. ygcN (b2766): putative oxidoreductase with FAD/NAD(P)-binding domain
2. ygcO (b2767): putative 4Fe-4S cluster-containing protein
3. ygcP (b2768): putative anti-terminator regulatory protein

Transcription units:
- ygcN, ygcO, ygcP. Weak evidence.
